Organism: Homo sapiens

Regulation collected from pathway and interaction resources:
ATM (Serine-protein kinase ATM) acts on [this gene product] [SPIKE; PMID 17525332]

Intercellular roles and location: ecm, plasma membrane, secreted

Target: LIPI
Identifier: Q6XZB0
Protein name: Lipase member I